8-Methyl-6-nonenoic acid (cpd19471) in ModelSEED biochemistry

formula C10H17O2, charge -1, mass 170.0; SMILES CC(C)/C=C/CCCCC(=O)[O-]; InChIKey OCALSPDXYQHUHA-FNORWQNLSA-M

Synonyms: (E)-8-methyl-6-nonenoate; (E)-8-methyl-6-nonenoic acid; (E)-8-methylnon-6-enoate; 8-methyl-6-nonenoate; 8-methylnonenoate

KEGG C18202; MetaCyc CPD-9329

Formed in:
- 3 H2O + H+ + Isobutyryl-CoA + 2 Malonyl-acyl-carrierprotein- <=> 4 O2 + CoA + 2 ACP + 8-Methyl-6-nonenoic acid (rxn25238)
- H2O + capsiconiate => H+ + Coniferol + 8-Methyl-6-nonenoic acid (rxn25787)
- 9 NADPH + 8 H+ + Isobutyryl-CoA + 2 Malonyl-acyl-carrierprotein- <=> 5 H2O + 9 NADP + CoA + 2 ACP + 8-Methyl-6-nonenoic acid (rxn41088)
Consumed in:
- 8-Methyl-6-nonenoic acid => 3 Malonyl-CoA + Isobutyryl-CoA (rxn15957)
- Vanillylamine + 8-Methyl-6-nonenoic acid <=> H2O + Capsaicin (rxn15958)
- ATP + CoA + 8-Methyl-6-nonenoic acid <=> ADP + Phosphate + (6E)-8-methylnon-6-enoyl-CoA (rxn58099)